The Biosynthetic Gene Cluster of Zorbamycin, a Member of the Bleomycin Family of Antitumor Antibiotics, from Streptomyces flavoviridis ATCC 21892
The Biosynthetic Gene Cluster of Zorbamycin, a Member of the Bleomycin Family of Antitumor Antibiotics, from Streptomyces flavoviridis ATCC 21892. Ute Galm, et al. Mol Biosyst. ;5(1):77-90. PMC3086045, F5a

(A) A linear model for the ZBM hybrid NRPS-PKS templated assembly of the ZBM aglycone from nine amino acids and one acetate. Abbrevations for NRPS and PKS domains are: A, adenylation; ACP, acyl carrier protein; AL, acyl CoA ligase; AT, acyltransferase; C and C’, condensation; Cy, cyclization; KR, ketoreductase; KS, ketosynthase; MT, methyltransferase; Ox, oxidation; PCP, peptidyl carrier protein. (B) Proposed pathway for ZBM biosynthesis. [?] indicates a step whose enzyme activity could not be identified within the sequenced ZBM cluster. While all intermediates for ZBM biosynthesis are hypothetical, the analogous compounds, except the ones in brackets, have been identified in BLM biosynthesis from S. verticillus fermentation as the corresponding free acids.
